Organism: Homo sapiens

Regulation collected from pathway and interaction resources:
- AR (Androgen receptor) regulates transcription of [this gene product] [HTRIdb; PMID 20610535]

Intercellular roles and location: intracellular

Target: KCTD19
Identifier: Q17RG1
Protein name: BTB/POZ domain-containing protein KCTD19